Caption: Downregulation of let-7 results in the activation of the RAS signaling pathway leading to the activation of HIF-1α and this leads to an increase in EWS-FLI-1. Salirasib treatment or transfection with let-7 mimic inhibits RAS signaling pathway, HIF-1α and EWS-FLI-1.
Paper: The association between let-7, RAS and HIF-1α in Ewing Sarcoma tumor growth. Michal Hameiri-Grossman, et al. Oncotarget. 2015 Oct 20;6(32):33834-33848. PMC4741806, F10
Pathway figure: The association between let-7, RAS and HIF-1A in Ewing Sarcoma tumor growth
